Kinase: STK38L (serine/threonine kinase 38 like)
Species: Homo sapiens
Database: PhosphoSitePlus kinase-substrate dataset
Notation: residue and position, then seven residues on each side, with modifiable residues in lower case

Substrates (6):
- IRF3 (interferon regulatory factor 3): S396 NtVDLHIsNsHPLsL (in vivo and in vitro)
- NUAK1 (NUAK family kinase 1): T211 QKDKFLQtFCGSPLY in Pkinase (in vivo)
- RAB3IP (RAB3A interacting protein): S288 KGHTRNKstSSAMSG (in vitro)
- STK38L (serine/threonine kinase 38 like): S282 NRRQLAYstVGtPDy in Pkinase (in vivo)
- ULK1 (unc-51 like autophagy activating kinase 1): S495 GVLARKMsLGGGRPY (in vivo and in vitro)
- YAP1 (Yes1 associated transcriptional regulator): S127 PQHVRAHssPAsLQL (in vivo)
